EC 2.3.1.B43: protein-lysine desuccinylase (NAD+) (BRENDA) (part 5 of 6)

Kalbas, D.; Liebscher, S.; Nowak, T.; Meleshin, M.; Pannek, M.; Popp, C.; Alhalabi, Z.; Bordusa, F.; Sippl, W.; Steegborn, C.; Schutkowski, M. Potent and selective inhibitors of human sirtuin 5 (2018), J. Med. Chem., 61, 2460-2471 .
Organisms: Danio rerio, Homo sapiens
Inhibitors (-): N-benzylglycylglycyl-L-valyl-L-leucyl-N6-[(3S)-3-carboxy-3-[[(3-nitrophenyl)methyl]sulfanyl]propanoyl]-L-lysyl-L-alpha-glutamyl-L-tyrosylglycyl-L-valinamide [Homo sapiens]; N-benzylglycylglycyl-L-valyl-L-leucyl-N6-[(3S)-3-carboxy-3-[[(4-chlorophenyl)methyl]sulfanyl]propanoyl]-L-lysyl-L-alpha-glutamyl-L-tyrosylglycyl-L-valinamide [Homo sapiens]; N-benzylglycylglycyl-L-valyl-L-leucyl-N6-[(3S)-3-carboxy-3-[[(4-methoxyphenyl)methyl]sulfanyl]propanoyl]-L-lysyl-L-alpha-glutamyl-L-tyrosylglycyl-L-valinamide [Homo sapiens]; N-benzylglycylglycyl-L-valyl-L-leucyl-N6-[(3S)-3-carboxy-3-[[(4-nitrophenyl)methyl]sulfanyl]propanoyl]-L-lysyl-L-alpha-glutamyl-L-tyrosylglycyl-L-valinamide [Homo sapiens]; N-benzylglycylglycyl-L-valyl-L-leucyl-N6-[(3S)-3-carboxy-3-[[(naphthalen-1-yl)methyl]sulfanyl]propanoyl]-L-lysyl-L-alpha-glutamyl-L-tyrosylglycyl-L-valinamide [Homo sapiens]; N-benzylglycylglycyl-L-valyl-L-leucyl-N6-[(3S)-3-carboxy-3-[[2-(3,5-dimethyl-1,2-oxazol-4-yl)ethyl]sulfanyl]propanoyl]-L-lysyl-L-alpha-glutamyl-L-tyrosylglycyl-L-valinamide [Homo sapiens]; N-benzylglycylglycyl-L-valyl-L-leucyl-N6-[(3S)-3-[[(4-tert-butylphenyl)methyl]sulfanyl]-3-carboxypropanoyl]-L-lysyl-L-alpha-glutamyl-L-tyrosylglycyl-L-valinamide [Homo sapiens]; N-benzylglycylglycyl-L-valyl-L-leucyl-N6-[3-[(naphthalen-2-yl)sulfanyl]butanoyl]-L-lysyl-L-alpha-glutamyl-L-tyrosylglycyl-L-valinamide [Homo sapiens]; N-benzylglycylglycyl-L-valyl-L-leucyl-N6-[3-[(naphthalen-2-yl)sulfanyl]propanoyl]-L-lysyl-L-alpha-glutamyl-L-tyrosylglycyl-L-valinamide [Homo sapiens]; N-[5-[(3aS,4S,6aR)-2-oxohexahydro-1H-thieno[3,4-d]imidazol-4-yl]pentanoyl]-L-threonyl-L-threonyl-L-alpha-aspartyl-L-serylglycyl-L-valyl-L-leucyl-N6-[(3S)-3-carboxy-3-[(naphthalen-2-yl)sulfanyl]propanoyl]-L-lysyl-L-alpha-glutamyl-L-tyrosylglycyl-L-valinamide [Homo sapiens]; N-[5-[(3aS,4S,6aR)-2-oxohexahydro-1H-thieno[3,4-d]imidazol-4-yl]pentanoyl]-L-threonyl-L-threonyl-L-alpha-aspartyl-L-serylglycyl-L-valyl-L-leucyl-N6-[3-carboxy-3-[(naphthalen-2-yl)sulfanyl]propanoyl]-L-lysyl-L-alpha-glutamyl-L-tyrosylglycyl-L-valinamide [Homo sapiens]
Function: physiological function sirtuins are protein deacylases that regulate metabolism and stress responses and are implicated in aging-related diseases [Homo sapiens]
Localisation: mitochondrion [Homo sapiens, Danio rerio]
Temperature optimum: 37 assay at [Homo sapiens]
Crystal structure: purified recombinant detagged enzyme in complex with peptide inhibitors 2 and 15, sitting drop vapor diffusion method, mixing of 10 mg/ml protein with 1 mM inhibitor, crystallization in 0.002 ml of reservoir solution containing 0.1 M HEPES, pH 7.5, and 20% PEG 3350, 20°C, 2-4 days, X-ray diffraction structure determination and analysis at 2.4 A resolution, molecular replacement with search model PDB 4UTV and modeling [Danio rerio]
Cloning: gene SIRT5, recombinant expression of N-terminally His-tagged enzyme in Escherichia coli strain BL21(DE3) [Danio rerio]; gene SIRT5, recombinant expression of N-terminally StrepII-tagged enzyme in Escherichia coli strain BL21(DE3) [Homo sapiens]
Purification: recombinant N-terminally His-tagged enzyme from Escherichia coli strain BL21(DE3) by cobalt affinity chromatography, tag cleavage by TEV protease, reverse cobalt affinity chromatography, and gel filtration [Danio rerio]; recombinant N-terminally StrepII-tagged enzyme from Escherichia coli strain BL21(DE3) by affinity chromatography and gel filtration [Homo sapiens]
Names used: hSIRT6 [Homo sapiens]; SIRT5 [Homo sapiens, Danio rerio]; sirtuin 5 [Homo sapiens, Danio rerio]; zSIRT5 [Danio rerio]
pH Optimum: 7.8 assay at [Homo sapiens]
Ki (mM): 0.0043 N-benzylglycyl-L-valyl-L-leucyl-N6-(3-carboxy-3-phenylbutanoyl)-L-lysyl-L-alpha-glutamyl-L-tyrosylglycyl-L-valinamide pH 7.8, 37°C, recombinant enzyme [Homo sapiens]
IC50 (mM): 0.000015 pH 7.8, 37°C, recombinant enzyme Homo sapiens N-benzylglycylglycyl-L-valyl-L-leucyl-N6-[(3S)-3-carboxy-3-[[(naphthalen-1-yl)methyl]sulfanyl]propanoyl]-L-lysyl-L-alpha-glutamyl-L-tyrosylglycyl-L-valinamide 0.0000191 pH 7.8, 37°C, recombinant enzyme Homo sapiens N-[5-[(3aS,4S,6aR)-2-oxohexahydro-1H-thieno[3,4-d]imidazol-4-yl]pentanoyl]-L-threonyl-L-threonyl-L-alpha-aspartyl-L-serylglycyl-L-valyl-L-leucyl-N6-[(3S)-3-carboxy-3-[(naphthalen-2-yl)sulfanyl]propanoyl]-L-lysyl-L-alpha-glutamyl-L-tyrosylglycyl-L-valinamide 0.00003 pH 7.8, 37°C, recombinant enzyme Homo sapiens N-benzylglycylglycyl-L-valyl-L-leucyl-N6-[(3S)-3-carboxy-3-[(naphthalen-2-yl)sulfanyl]propanoyl]-L-lysyl-L-alpha-glutamyl-L-tyrosylglycyl-L-valinamide 0.000046 pH 7.8, 37°C, recombinant enzyme Homo sapiens N-benzylglycylglycyl-L-valyl-L-leucyl-N6-[(3S)-3-carboxy-3-[(3,4-dichlorophenyl)sulfanyl]propanoyl]-L-lysyl-L-alpha-glutamyl-L-tyrosylglycyl-L-valinamide 0.000046 pH 7.8, 37°C, recombinant enzyme Homo sapiens N-benzylglycylglycyl-L-valyl-L-leucyl-N6-[(3S)-3-carboxy-3-[(3,4-dimethylphenyl)sulfanyl]propanoyl]-L-lysyl-L-alpha-glutamyl-L-tyrosylglycyl-L-valinamide 0.000059 pH 7.8, 37°C, recombinant enzyme Homo sapiens N-benzylglycylglycyl-L-valyl-L-leucyl-N6-[(3S)-3-carboxy-3-[(naphthalen-2-yl)sulfanyl]butanoyl]-L-lysyl-L-alpha-glutamyl-L-tyrosylglycyl-L-valinamide 0.000086 pH 7.8, 37°C, recombinant enzyme Homo sapiens N-benzylglycylglycyl-L-valyl-L-leucyl-N6-[(3S)-3-carboxy-3-[(3,5-dichlorophenyl)sulfanyl]propanoyl]-L-lysyl-L-alpha-glutamyl-L-tyrosylglycyl-L-valinamide 0.00009 pH 7.8, 37°C, recombinant enzyme Homo sapiens N-benzylglycylglycyl-L-valyl-L-leucyl-N6-[(3R)-3-carboxy-3-[(naphthalen-2-yl)sulfanyl]butanoyl]-L-lysyl-L-alpha-glutamyl-L-tyrosylglycyl-L-valinamide 0.0000911 pH 7.8, 37°C, recombinant enzyme Homo sapiens N-[5-[(3aS,4S,6aR)-2-oxohexahydro-1H-thieno[3,4-d]imidazol-4-yl]pentanoyl]-L-threonyl-L-threonyl-L-alpha-aspartyl-L-serylglycyl-L-valyl-L-leucyl-N6-[3-carboxy-3-[(naphthalen-2-yl)sulfanyl]propanoyl]-L-lysyl-L-alpha-glutamyl-L-tyrosylglycyl-L-valinamide 0.000095 pH 7.8, 37°C, recombinant enzyme Homo sapiens N-benzylglycylglycyl-L-valyl-L-leucyl-N6-[(3S)-3-carboxy-3-[(naphthalen-1-yl)sulfanyl]propanoyl]-L-lysyl-L-alpha-glutamyl-L-tyrosylglycyl-L-valinamide 0.0001 pH 7.8, 37°C, recombinant enzyme Homo sapiens 1,8-dihydroxyanthracen-9(10H)-one 0.000102 pH 7.8, 37°C, recombinant enzyme Homo sapiens N-benzylglycylglycyl-L-valyl-L-leucyl-N6-[(3S)-3-carboxy-3-[(4-chlorophenyl)sulfanyl]propanoyl]-L-lysyl-L-alpha-glutamyl-L-tyrosylglycyl-L-valinamide 0.00012 pH 7.8, 37°C, recombinant enzyme Homo sapiens N-benzylglycylglycyl-L-valyl-L-leucyl-N6-[(3S)-3-carboxy-3-[(3-chlorophenyl)sulfanyl]propanoyl]-L-lysyl-L-alpha-glutamyl-L-tyrosylglycyl-L-valinamide 0.000177 pH 7.8, 37°C, recombinant enzyme Homo sapiens N-benzylglycylglycyl-L-valyl-L-leucyl-N6-[(3S)-3-carboxy-3-[(2,4-dichlorophenyl)sulfanyl]propanoyl]-L-lysyl-L-alpha-glutamyl-L-tyrosylglycyl-L-valinamide 0.000207 pH 7.8, 37°C, recombinant enzyme Homo sapiens N-benzylglycylglycyl-L-valyl-L-leucyl-N6-[(3R)-3-carboxy-3-[[(naphthalen-1-yl)methyl]sulfanyl]propanoyl]-L-lysyl-L-alpha-glutamyl-L-tyrosylglycyl-L-valinamide 0.000274 pH 7.8, 37°C, recombinant enzyme Homo sapiens N-benzylglycylglycyl-L-valyl-L-leucyl-N6-[(3S)-3-carboxy-3-(phenylsulfanyl)propanoyl]-L-lysyl-L-alpha-glutamyl-L-tyrosylglycyl-L-valinamide 0.000295 pH 7.8, 37°C, recombinant enzyme Homo sapiens N-benzylglycylglycyl-L-valyl-L-leucyl-N6-[(3S)-3-carboxy-3-[(2,5-dichlorophenyl)sulfanyl]propanoyl]-L-lysyl-L-alpha-glutamyl-L-tyrosylglycyl-L-valinamide 0.000326 pH 7.8, 37°C, recombinant enzyme Homo sapiens N-benzylglycylglycyl-L-valyl-L-leucyl-N6-[(3S)-3-carboxy-3-[(3,4-dimethoxyphenyl)sulfanyl]propanoyl]-L-lysyl-L-alpha-glutamyl-L-tyrosylglycyl-L-valinamide 0.000336 pH 7.8, 37°C, recombinant enzyme Homo sapiens N-benzylglycylglycyl-L-valyl-L-leucyl-N6-[(3S)-3-(benzylsulfanyl)-3-carboxypropanoyl]-L-lysyl-L-alpha-glutamyl-L-tyrosylglycyl-L-valinamide 0.00035 pH 7.8, 37°C, recombinant enzyme Homo sapiens N-acetyl-L-leucyl-N6-[(3S)-3-carboxy-3-[(naphthalen-2-yl)sulfanyl]propanoyl]-L-lysyl-L-alaninamide 0.000352 pH 7.8, 37°C, recombinant enzyme Homo sapiens N-benzylglycylglycyl-L-valyl-L-leucyl-N6-[(3R)-3-carboxy-3-[[(2-chlorophenyl)methyl]sulfanyl]propanoyl]-L-lysyl-L-alpha-glutamyl-L-tyrosylglycyl-L-valinamide 0.0004027 pH 7.8, 37°C, recombinant enzyme Homo sapiens N-benzylglycylglycyl-L-valyl-L-leucyl-N6-[(3R)-3-carboxy-3-[[(4-nitrophenyl)methyl]sulfanyl]propanoyl]-L-lysyl-L-alpha-glutamyl-L-tyrosylglycyl-L-valinamide 0.000432 pH 7.8, 37°C, recombinant enzyme Homo sapiens N-benzylglycylglycyl-L-valyl-L-leucyl-N6-[(3R)-3-carboxy-3-[[(2,4-dichlorophenyl)methyl]sulfanyl]propanoyl]-L-lysyl-L-alpha-glutamyl-L-tyrosylglycyl-L-valinamide 0.000533 pH 7.8, 37°C, recombinant enzyme Homo sapiens N-benzylglycylglycyl-L-valyl-L-leucyl-N6-[(3S)-3-carboxy-3-[[(2-chlorophenyl)methyl]sulfanyl]propanoyl]-L-lysyl-L-alpha-glutamyl-L-tyrosylglycyl-L-valinamide 0.000543 pH 7.8, 37°C, recombinant enzyme Homo sapiens N-benzylglycylglycyl-L-valyl-L-leucyl-N6-[(3S)-3-carboxy-3-[[(2,4-dichlorophenyl)methyl]sulfanyl]propanoyl]-L-lysyl-L-alpha-glutamyl-L-tyrosylglycyl-L-valinamide 0.000577 pH 7.8, 37°C, recombinant enzyme Homo sapiens N-benzylglycylglycyl-L-valyl-L-leucyl-N6-[(3S)-3-carboxy-3-[(2,6-dichlorophenyl)sulfanyl]propanoyl]-L-lysyl-L-alpha-glutamyl-L-tyrosylglycyl-L-valinamide 0.000592 pH 7.8, 37°C, recombinant enzyme Homo sapiens N-benzylglycylglycyl-L-valyl-L-leucyl-N6-[(3R)-3-carboxy-3-[(2-phenylethyl)sulfanyl]propanoyl]-L-lysyl-L-alpha-glutamyl-L-tyrosylglycyl-L-valinamide 0.000631 pH 7.8, 37°C, recombinant enzyme Homo sapiens N-benzylglycylglycyl-L-valyl-L-leucyl-N6-[(3R)-3-carboxy-3-[[(2,4,6-trimethylphenyl)methyl]sulfanyl]propanoyl]-L-lysyl-L-alpha-glutamyl-L-tyrosylglycyl-L-valinamide 0.000644 pH 7.8, 37°C, recombinant enzyme Homo sapiens N-benzylglycylglycyl-L-valyl-L-leucyl-N6-[(3R)-3-(benzylsulfanyl)-3-carboxypropanoyl]-L-lysyl-L-alpha-glutamyl-L-tyrosylglycyl-L-valinamide 0.000647 pH 7.8, 37°C, recombinant enzyme Homo sapiens N-benzylglycylglycyl-L-valyl-L-leucyl-N6-[(3R)-3-carboxy-3-[(3,5-dichlorophenyl)sulfanyl]propanoyl]-L-lysyl-L-alpha-glutamyl-L-tyrosylglycyl-L-valinamide 0.000715 pH 7.8, 37°C, recombinant enzyme Homo sapiens N-benzylglycylglycyl-L-valyl-L-leucyl-N6-[(3S)-3-carboxy-3-[(2,3-dichlorophenyl)sulfanyl]propanoyl]-L-lysyl-L-alpha-glutamyl-L-tyrosylglycyl-L-valinamide 0.00074 pH 7.8, 37°C, recombinant enzyme Homo sapiens N-benzylglycylglycyl-L-valyl-L-leucyl-N6-[(3S)-3-carboxy-3-[[(3,4-dichlorophenyl)methyl]sulfanyl]propanoyl]-L-lysyl-L-alpha-glutamyl-L-tyrosylglycyl-L-valinamide 0.00078 pH 7.8, 37°C, recombinant enzyme Homo sapiens N-benzylglycylglycyl-L-valyl-L-leucyl-N6-[(3R)-3-carboxy-3-[[(3,4-dichlorophenyl)methyl]sulfanyl]propanoyl]-L-lysyl-L-alpha-glutamyl-L-tyrosylglycyl-L-valinamide 0.000793 pH 7.8, 37°C, recombinant enzyme Homo sapiens N-benzylglycylglycyl-L-valyl-L-leucyl-N6-[(3S)-3-[[(4-tert-butylphenyl)methyl]sulfanyl]-3-carboxypropanoyl]-L-lysyl-L-alpha-glutamyl-L-tyrosylglycyl-L-valinamide 0.000804 pH 7.8, 37°C, recombinant enzyme Homo sapiens N-benzylglycylglycyl-L-valyl-L-leucyl-N6-[(3S)-3-carboxy-3-([[4-(trifluoromethyl)phenyl]methyl]sulfanyl)propanoyl]-L-lysyl-L-alpha-glutamyl-L-tyrosylglycyl-L-valinamide 0.000857 pH 7.8, 37°C, recombinant enzyme Homo sapiens N-benzylglycylglycyl-L-valyl-L-leucyl-N6-[(3S)-3-carboxy-3-[(2-chlorophenyl)sulfanyl]propanoyl]-L-lysyl-L-alpha-glutamyl-L-tyrosylglycyl-L-valinamide 0.000893 pH 7.8, 37°C, recombinant enzyme Homo sapiens N-benzylglycylglycyl-L-valyl-L-leucyl-N6-[(3S)-3-carboxy-3-[[(4-chlorophenyl)methyl]sulfanyl]propanoyl]-L-lysyl-L-alpha-glutamyl-L-tyrosylglycyl-L-valinamide 0.001021 pH 7.8, 37°C, recombinant enzyme Homo sapiens N-benzylglycylglycyl-L-valyl-L-leucyl-N6-[(3R)-3-carboxy-3-[[(4-chlorophenyl)methyl]sulfanyl]propanoyl]-L-lysyl-L-alpha-glutamyl-L-tyrosylglycyl-L-valinamide 0.001047 pH 7.8, 37°C, recombinant enzyme Homo sapiens N-benzylglycylglycyl-L-valyl-L-leucyl-N6-[(3S)-3-carboxy-3-[[(4-methoxyphenyl)methyl]sulfanyl]propanoyl]-L-lysyl-L-alpha-glutamyl-L-tyrosylglycyl-L-valinamide 0.001075 pH 7.8, 37°C, recombinant enzyme Homo sapiens N-acetyl-L-leucyl-N6-[3-carboxy-3-[(naphthalen-2-yl)sulfanyl]propanoyl]-L-lysyl-L-alaninamide 0.001112 pH 7.8, 37°C, recombinant enzyme Homo sapiens N-benzylglycylglycyl-L-valyl-L-leucyl-N6-[(3R)-3-carboxy-3-[[(4-methoxyphenyl)methyl]sulfanyl]propanoyl]-L-lysyl-L-alpha-glutamyl-L-tyrosylglycyl-L-valinamide 0.001122 pH 7.8, 37°C, recombinant enzyme Homo sapiens N-benzylglycylglycyl-L-valyl-L-leucyl-N6-(3-carboxy-4-phenylbutanoyl)-L-lysyl-L-alpha-glutamyl-L-tyrosylglycyl-L-valinamide 0.001125 pH 7.8, 37°C, recombinant enzyme Homo sapiens N-benzylglycylglycyl-L-valyl-L-leucyl-N6-[(3S)-3-carboxy-3-([[3-(trifluoromethyl)phenyl]methyl]sulfanyl)propanoyl]-L-lysyl-L-alpha-glutamyl-L-tyrosylglycyl-L-valinamide 0.00113 pH 7.8, 37°C, recombinant enzyme Homo sapiens N-benzylglycylglycyl-L-valyl-L-leucyl-N6-[(3S)-3-carboxy-3-[(3-phenylpropyl)sulfanyl]propanoyl]-L-lysyl-L-alpha-glutamyl-L-tyrosylglycyl-L-valinamide 0.001148 pH 7.8, 37°C, recombinant enzyme Homo sapiens N-benzylglycylglycyl-L-valyl-L-leucyl-N6-[(3R)-3-carboxy-3-([[3-(trifluoromethyl)phenyl]methyl]sulfanyl)propanoyl]-L-lysyl-L-alpha-glutamyl-L-tyrosylglycyl-L-valinamide 0.001236 pH 7.8, 37°C, recombinant enzyme Homo sapiens N-benzylglycylglycyl-L-valyl-L-leucyl-N6-[(3R)-3-[[(4-tert-butylphenyl)methyl]sulfanyl]-3-carboxypropanoyl]-L-lysyl-L-alpha-glutamyl-L-tyrosylglycyl-L-valinamide 0.001259 pH 7.8, 37°C, recombinant enzyme Homo sapiens N-benzylglycylglycyl-L-valyl-L-leucyl-N6-[(3R)-3-carboxy-3-[(3,4-dimethylphenyl)sulfanyl]propanoyl]-L-lysyl-L-alpha-glutamyl-L-tyrosylglycyl-L-valinamide 0.001384 pH 7.8, 37°C, recombinant enzyme Homo sapiens N-benzylglycylglycyl-L-valyl-L-leucyl-N6-[(3R)-3-carboxy-3-[(3-chlorophenyl)sulfanyl]propanoyl]-L-lysyl-L-alpha-glutamyl-L-tyrosylglycyl-L-valinamide 0.001607 pH 7.8, 37°C, recombinant enzyme Homo sapiens N-benzylglycylglycyl-L-valyl-L-leucyl-N6-[(3R)-3-carboxy-3-[(3,4-dichlorophenyl)sulfanyl]propanoyl]-L-lysyl-L-alpha-glutamyl-L-tyrosylglycyl-L-valinamide 0.001614 pH 7.8, 37°C, recombinant enzyme Homo sapiens N-benzylglycylglycyl-L-valyl-L-leucyl-N6-[(3R)-3-carboxy-3-[(4-chlorophenyl)sulfanyl]propanoyl]-L-lysyl-L-alpha-glutamyl-L-tyrosylglycyl-L-valinamide 0.001799 pH 7.8, 37°C, recombinant enzyme Homo sapiens N-benzylglycylglycyl-L-valyl-L-leucyl-N6-[(3R)-3-carboxy-3-(phenylsulfanyl)propanoyl]-L-lysyl-L-alpha-glutamyl-L-tyrosylglycyl-L-valinamide 0.00181 pH 7.8, 37°C, recombinant enzyme Homo sapiens N-benzylglycylglycyl-L-valyl-L-leucyl-N6-[(3R)-3-carboxy-3-[(naphthalen-2-yl)sulfanyl]propanoyl]-L-lysyl-L-alpha-glutamyl-L-tyrosylglycyl-L-valinamide 0.001977 pH 7.8, 37°C, recombinant enzyme Homo sapiens N-benzylglycylglycyl-L-valyl-L-leucyl-N6-[(3S)-3-carboxy-3-[(2,5-dichlorophenyl)sulfanyl]propanoyl]-L-lysyl-L-alpha-glutamyl-L-tyrosylglycyl-L-valinamide 0.002013 pH 7.8, 37°C, recombinant enzyme Homo sapiens N-benzylglycylglycyl-L-valyl-L-leucyl-N6-[(3R)-3-carboxy-3-[(2,4-dichlorophenyl)sulfanyl]propanoyl]-L-lysyl-L-alpha-glutamyl-L-tyrosylglycyl-L-valinamide 0.002061 pH 7.8, 37°C, recombinant enzyme Homo sapiens N-benzylglycylglycyl-L-valyl-L-leucyl-N6-[(3R)-3-carboxy-3-[(3-phenylpropyl)sulfanyl]propanoyl]-L-lysyl-L-alpha-glutamyl-L-tyrosylglycyl-L-valinamide 0.002196 pH 7.8, 37°C, recombinant enzyme Homo sapiens N-benzylglycylglycyl-L-valyl-L-leucyl-N6-[(3R)-3-carboxy-3-[(naphthalen-1-yl)sulfanyl]propanoyl]-L-lysyl-L-alpha-glutamyl-L-tyrosylglycyl-L-valinamide 0.002203 pH 7.8, 37°C, recombinant enzyme Homo sapiens N-benzylglycylglycyl-L-valyl-L-leucyl-N6-[(3R)-3-carboxy-3-([[4-(trifluoromethyl)phenyl]methyl]sulfanyl)propanoyl]-L-lysyl-L-alpha-glutamyl-L-tyrosylglycyl-L-valinamide 0.0023 pH 7.8, 37°C, recombinant enzyme Homo sapiens (5E)-5-[[5-(2,3-dichlorophenyl)furan-2-yl]methylidene]-1-(prop-2-en-1-yl)-2-sulfanylidene-1,3-diazinane-4,6-dione 0.002673 pH 7.8, 37°C, recombinant enzyme Homo sapiens N-benzylglycylglycyl-L-valyl-L-leucyl-N6-[(3R)-3-carboxy-3-[[(3-nitrophenyl)methyl]sulfanyl]propanoyl]-L-lysyl-L-alpha-glutamyl-L-tyrosylglycyl-L-valinamide 0.00271 pH 7.8, 37°C, recombinant enzyme Homo sapiens N-benzylglycylglycyl-L-valyl-L-leucyl-N6-[(3S)-3-carboxy-3-[[(3-nitrophenyl)methyl]sulfanyl]propanoyl]-L-lysyl-L-alpha-glutamyl-L-tyrosylglycyl-L-valinamide 0.002742 pH 7.8, 37°C, recombinant enzyme Homo sapiens N-benzylglycylglycyl-L-valyl-L-leucyl-N6-[(3S)-3-carboxy-3-[(2-phenylethyl)sulfanyl]propanoyl]-L-lysyl-L-alpha-glutamyl-L-tyrosylglycyl-L-valinamide 0.003097 pH 7.8, 37°C, recombinant enzyme Homo sapiens N-benzylglycylglycyl-L-valyl-L-leucyl-N6-[(3R)-3-carboxy-3-[(2-chlorophenyl)sulfanyl]propanoyl]-L-lysyl-L-alpha-glutamyl-L-tyrosylglycyl-L-valinamide 0.003388 pH 7.8, 37°C, recombinant enzyme Homo sapiens N-benzylglycylglycyl-L-valyl-L-leucyl-N6-[(3R)-3-carboxy-3-[(2,3-dichlorophenyl)sulfanyl]propanoyl]-L-lysyl-L-alpha-glutamyl-L-tyrosylglycyl-L-valinamide 0.003732 pH 7.8, 37°C, recombinant enzyme Homo sapiens N-benzylglycylglycyl-L-valyl-L-leucyl-N6-[(3S)-3-carboxy-3-[[(4-nitrophenyl)methyl]sulfanyl]propanoyl]-L-lysyl-L-alpha-glutamyl-L-tyrosylglycyl-L-valinamide 0.004 pH 7.8, 37°C, recombinant enzyme Homo sapiens N-benzylglycylglycyl-L-valyl-L-leucyl-N6-[(3S)-3-carboxy-3-(cyclohexylsulfanyl)propanoyl]-L-lysyl-L-alpha-glutamyl-L-tyrosylglycyl-L-valinamide 0.005 pH 7.8, 37°C, recombinant enzyme Homo sapiens L-lysyl-L-glutaminyl-L-threonyl-L-alanyl-L-arginyl-N6-(3-carboxypropanethioyl)-L-lysyl-L-seryl-L-threonylglycylglycyl-L-lysyl-L-alanine 0.0052 pH 7.8, 37°C, recombinant enzyme Homo sapiens N-benzylglycylglycyl-L-valyl-L-leucyl-N6-[(3S)-3-carboxy-3-[[(2,4,6-trimethylphenyl)methyl]sulfanyl]propanoyl]-L-lysyl-L-alpha-glutamyl-L-tyrosylglycyl-L-valinamide 0.0056 pH 7.8, 37°C, recombinant enzyme Homo sapiens 4-[5-[2-cyano-3-(4-cyano-3-fluoroanilino)-3-oxopropyl]furan-2-yl]benzoic acid 0.006966 pH 7.8, 37°C, recombinant enzyme Homo sapiens N-benzylglycylglycyl-L-valyl-L-leucyl-N6-(3-carboxy-3-[[2-(pyridin-2-yl)ethyl]sulfanyl]propanoyl)-L-lysyl-L-alpha-glutamyl-L-tyrosylglycyl-L-valinamide 0.0075 pH 7.8, 37°C, recombinant enzyme Homo sapiens N-([4-[(3S,6S,9S)-9-acetamido-27-[[(2S,3R)-1-amino-3-hydroxy-1-oxobutan-2-yl]carbamoyl]-6-(3-carbamimidamidopropyl)-2,5,8,14,21-pentaoxo-1,4,7,13,22-pentaazacycloheptacosan-3-yl]butyl]carbamothioyl)-beta-alanine 0.00875 pH 7.8, 37°C, recombinant enzyme Homo sapiens N-benzylglycylglycyl-L-valyl-L-leucyl-N6-[(3S)-3-carboxy-3-[[2-(3,5-dimethyl-1,2-oxazol-4-yl)ethyl]sulfanyl]propanoyl]-L-lysyl-L-alpha-glutamyl-L-tyrosylglycyl-L-valinamide 0.009078 pH 7.8, 37°C, recombinant enzyme Homo sapiens N-benzylglycylglycyl-L-valyl-L-leucyl-N6-[(3R-3-carboxy-3-[(3,4-dimethoxyphenyl)sulfanyl]propanoyl]-L-lysyl-L-alpha-glutamyl-L-tyrosylglycyl-L-valinamide 0.012503 pH 7.8, 37°C, recombinant enzyme Homo sapiens N-benzylglycylglycyl-L-valyl-L-leucyl-N6-[(3R)-3-carboxy-3-[(2,6-dichlorophenyl)sulfanyl]propanoyl]-L-lysyl-L-alpha-glutamyl-L-tyrosylglycyl-L-valinamide 0.013244 pH 7.8, 37°C, recombinant enzyme Homo sapiens N-benzylglycylglycyl-L-valyl-L-leucyl-N6-(3-carboxy-3-[[2-(pyridin-4-yl)ethyl]sulfanyl]propanoyl)-L-lysyl-L-alpha-glutamyl-L-tyrosylglycyl-L-valinamide 0.014 pH 7.8, 37°C, recombinant enzyme Homo sapiens N-benzylglycylglycyl-L-valyl-L-leucyl-N6-[(3R)-3-carboxy-3-(cyclohexylsulfanyl)propanoyl]-L-lysyl-L-alpha-glutamyl-L-tyrosylglycyl-L-valinamide 0.01572 pH 7.8, 37°C, recombinant enzyme Homo sapiens (2S)-4-(butylamino)-2-[(naphthalen-2-yl)sulfanyl]-4-oxobutanoic acid 0.018493 pH 7.8, 37°C, recombinant enzyme Homo sapiens N-benzylglycylglycyl-L-valyl-L-leucyl-N6-[(3R)-3-carboxy-3-[[2-(3,5-dimethyl-1,2-oxazol-4-yl)ethyl]sulfanyl]propanoyl]-L-lysyl-L-alpha-glutamyl-L-tyrosylglycyl-L-valinamide 0.0195 pH 7.8, 37°C, recombinant enzyme Homo sapiens (3E)-3-[(3,5-dibromo-4-hydroxyphenyl)methylidene]-5-iodo-1,3-dihydro-2H-indol-2-one 0.022803 pH 7.8, 37°C, recombinant enzyme Homo sapiens N-benzylglycylglycyl-L-valyl-L-leucyl-N6-(3-carboxy-3-[[2-(pyrazin-2-yl)ethyl]sulfanyl]propanoyl)-L-lysyl-L-alpha-glutamyl-L-tyrosylglycyl-L-valinamide 0.04 pH 7.8, 37°C, recombinant enzyme Homo sapiens N-benzylglycylglycyl-L-valyl-L-leucyl-N6-[3-[(naphthalen-2-yl)sulfanyl]butanoyl]-L-lysyl-L-alpha-glutamyl-L-tyrosylglycyl-L-valinamide 0.04 pH 7.8, 37°C, recombinant enzyme Homo sapiens N-benzylglycylglycyl-L-valyl-L-leucyl-N6-[3-[(naphthalen-2-yl)sulfanyl]propanoyl]-L-lysyl-L-alpha-glutamyl-L-tyrosylglycyl-L-valinamide 0.07256 pH 7.8, 37°C, recombinant enzyme Homo sapiens (2S)-2-[(naphthalen-2-yl)sulfanyl]-4-oxo-4-[(3-phenylpropyl)amino]butanoic acid 0.074 pH 7.8, 37°C, recombinant enzyme Homo sapiens (2S)-4-[[(5S)-5-acetamido-6-amino-6-oxohexyl]amino]-2-[(naphthalen-2-yl)sulfanyl]-4-oxobutanoic acid 0.09 pH 7.8, 37°C, recombinant enzyme Homo sapiens (2S)-4-[3-(methylcarbamoyl)anilino]-2-[(naphthalen-2-yl)sulfanyl]-4-oxobutanoic acid 0.124 pH 7.8, 37°C, recombinant enzyme Homo sapiens (2S)-4-(benzylamino)-2-[(naphthalen-2-yl)sulfanyl]-4-oxobutanoic acid 0.154 pH 7.8, 37°C, recombinant enzyme Homo sapiens (2S)-4-(butylamino)-2-[(naphthalen-2-yl)sulfanyl]-4-oxobutanoic acid [Homo sapiens]

Kumar, S.; Lombard, D.B. Generation and purification of catalytically active recombinant sirtuin5 (SIRT5) protein (2016), Methods Mol. Biol., 1436, 241-257 .
Organisms: Homo sapiens
Protein: SIRT5 (Q9NXA8)
Substrates and products: enzyme activity assay method, overview; products: (not stated)
Cofactors: NAD+
Function: evolution mammals possess seven sirtuin family members (SIRT1-SIRT7), which display diverse subcellular localization patterns, catalytic activities, protein targets, and biological functions; physiological function sirtuins are NAD+-dependent enzymes that regulate diverse cellular processes, thereby maintaining metabolic homeostasis and genomic integrity.Sirtuin-family deacylases promote health and longevity in mammals. The sirtuin SIRT5 localizes predominantly to the mitochondrial matrix. SIRT5 preferentially removes negatively charged modifications from its target lysines: succinylation, malonylation, and glutarylation. It regulates protein substrates involved in glucose oxidation, ketone body formation, ammonia detoxification, fatty acid oxidation, and ROS management
Localisation: mitochondrial matrix
Variants: H158Y site-directed mutagenesis, catalytically inactive mutant, method, overview
Temperature optimum: 37 assay at
Cloning: gene SIRT5, alternative splicing of the human SIRT5 mRNA results in two distinct SIRT5 protein isoforms, differing at their C-termini, recombinant expression of His-tagged wild-type and mutant enzymes in Escherichia coli strain BL21(DE3, method, overview)
Purification: recombinant His-tagged wild-type and mutant enzymes from Escherichia coli strain BL21(DE3) by nickel affinity chromatography
Names used: SIRT5; sirtuin 5
pH Optimum: 8 assay at

Greene, K.S.; Lukey, M.J.; Wang, X.; Blank, B.; Druso, J.E.; Lin, M.J.; Stalnecker, C.A.; Zhang, C.; Negron Abril, Y.; Erickson, J.W.; Wilson, K.F.; Lin, H.; Weiss, R.S.; Cerione, R.A. SIRT5 stabilizes mitochondrial glutaminase and supports breast cancer tumorigenesis (2019), Proc. Natl. Acad. Sci. USA, 116, 26625-26632 .
Organisms: Homo sapiens
Protein: SIRT5 (Q9NXA8)
Natural substrates and products: NAD+ + [glutaminase]-N6-succinyl-L-lysine -> nicotinamide + [glutaminase]-L-lysine + 2'-O-succinyl-ADP-ribose (SIRT5 desuccinylates glutaminase residue K164 to block ubiquitination of K158); NAD+ + [protein]-N6-succinyl-L-lysine -> nicotinamide + [protein]-L-lysine + 2'-O-succinyl-ADP-ribose
Substrates and products: NAD+ + [glutaminase]-N6-succinyl-L-lysine -> nicotinamide + [glutaminase]-L-lysine + 2'-O-succinyl-ADP-ribose (succinylation of glutaminase residue K164, no activity with K164R-GLS variant)
Cofactors: NAD+
Function: malfunction (depletion of SIRT5, a lysine desuccinylase, leads to increased ubiquitination of glutaminase. SIRT5 knockdown acts as a marker for subsequent ubiquitination at residue K158); physiological function (SIRT5, a mitochondrial NAD+-dependent lysine deacylase, plays a key role in stabilizing glutaminase. In transformed cells, SIRT5 regulates glutamine metabolism by desuccinylating glutaminase and thereby protecting it from ubiquitin-mediated degradation. SIRT5 is upregulated during cellular transformation and supports proliferation and tumorigenesis. SIRT5 is upregulated during oncogenic transformation and stabilizes glutaminase, an enzyme with important functions in cancer-cell metabolic reprogramming. Elevated SIRT5 expression in human breast tumors correlates with poor patient prognosis. Role for SIRT5 in metabolic reprogramming and mammary tumorigenesis. SIRT5 supports proliferation and anchorage-independent growth)
Expression: up-regulated (SIRT5 is upregulated during cellular transformation and supports proliferation and tumorigenesis)
Localisation: mitochondrion
Source tissue: breast cancer cell; MDA-MB-231 cell
Variants: knockdown of SIRT5 in induced onco-Dbl MEFs inhibits cell proliferation. Knockdown of SIRT5 also decreased the volume and number of colonies formed by the induced onco-Dbl MEFs in anchorage-independent growth assays. In breast cancer and lung cancer cell lines, SIRT5 knockdowns again inhibits proliferation and anchorage-independent growth. Expression of RNAi-resistant SIRT5 constructs rescue the proliferative defect caused by the SIRT5-targeted shRNAs
Cloning: gene SIRT5
Application: diagnostics (elevated SIRT5 expression in human breast tumors correlates with poor patient prognosis)
Names used: mitochondrial NAD+-dependent lysine deacylase; SIRT5

Wang, Y.; Chen, H.; Zha, X. Overview of SIRT5 as a potential therapeutic target Structure, function and inhibitors (2022), Eur. J. Med. Chem., 236, 114363.
Organisms: Homo sapiens
Protein: SIRT5 (Q9NXA8)
Substrates and products: the enzyme shows low deacetylation activity but significant desuccinylation, demalonylation and deglutarylation activities; [carbamoyl phosphate synthase 1]-N6-succinyl-L-lysine + NAD+ + H2O -> [carbamoyl phosphate synthase 1]-L-lysine + 2''-O-succinyl-ADP-D-ribose + nicotinamide; [GLS2]-N6-succinyl-L-lysine + NAD+ + H2O -> [GLS2]-L-lysine + 2''-O-succinyl-ADP-D-ribose + nicotinamide
Function: drug target (SIRT5 is a promising biomarker for colorectal cancer because of its oncogenic role and SIRT5 has potential value for selective targeted therapy of colorectal cancer. SIRT5 may contribute to the development of new strategies for the treatment of gastric cancer. SIRT5 may function as a potential marker and drug target in clinical hepatocellular carcinoma diagnosis and therapy); metabolism (SIRT5 is closely related to some diseases such as cancer and neurodegenerative diseases); physiological function (SIRT5 regulates glycolysis, the TCA cycle, and the electron transport chain. SIRT5 promotes fatty acid beta-oxidation and ketone body production)
Application: diagnostics (SIRT5 is a promising biomarker for colorectal cancer)
Names used: SIRT5

Yokoyama, T.; Takayama, Y.; Mizuguchi, M.; Nabeshima, Y.; Kusaka, K. SIRT5 mutants reveal the role of conserved asparagine and glutamine residues in the NAD+-binding pocket (2024), FEBS Lett., 598, 2269-2280.
Organisms: Homo sapiens
Protein: SIRT5 (Q9NXA8)
Substrates and products: Fluor de Lys-succinyl + NAD+ + H2O -> Fluor de Lys + 2''O-succinyl-ADP-D-ribose + nicotinamide; [histone H3]-N6-succinyl-L-lysine + NAD+ + H2O -> [histone H3]-L-lysine + 2''-O-succinyl-ADP-D-ribose + nicotinamide
KM: 0.0165 mM for Fluor de Lys-succinyl (pH 7.4, 37°C, wild-type enzyme); 0.033 mM for Fluor de Lys-succinyl (pH 7.4, 37°C, mutant enzyme H158M); 0.0613 mM for Fluor de Lys-succinyl (pH 7.4, 37°C, mutant enzyme Q140L); 0.18 mM for Fluor de Lys-succinyl (pH 7.4, 37°C, mutant enzyme N141V); 0.449 mM for NAD+ (pH 7.4, 37°C, wild-type enzyme); 0.486 mM for NAD+ (pH 7.4, 37°C, mutant enzyme H158M); 0.844 mM for NAD+ (pH 7.4, 37°C, mutant enzyme Q140L); 1.38 mM for NAD+ (pH 7.4, 37°C, mutant enzyme N141V)
kcat: 0.0146 s-1 for NAD+ (pH 7.4, 37°C, mutant enzyme H158M); 0.0146 s-1 for Fluor de Lys-succinyl (pH 7.4, 37°C, mutant enzyme H158M); 0.146 s-1 for NAD+ (pH 7.4, 37°C, mutant enzyme N141V); 0.146 s-1 for Fluor de Lys-succinyl (pH 7.4, 37°C, mutant enzyme N141V); 0.251 s-1 for NAD+ (pH 7.4, 37°C, mutant enzyme Q140L); 0.251 s-1 for Fluor de Lys-succinyl (pH 7.4, 37°C, mutant enzyme Q140L); 3.44 s-1 for NAD+ (pH 7.4, 37°C, wild-type enzyme); 3.44 s-1 for Fluor de Lys-succinyl (pH 7.4, 37°C, wild-type enzyme)
kcat/KM: 0.03 mM-1 s-1 for NAD+ (pH 7.4, 37°C, mutant enzyme H158M); 0.106 mM-1 s-1 for NAD+ (pH 7.4, 37°C, mutant enzyme N141V); 0.297 mM-1 s-1 for NAD+ (pH 7.4, 37°C, mutant enzyme Q140L); 0.442 mM-1 s-1 for Fluor de Lys-succinyl (pH 7.4, 37°C, mutant enzyme H158M); 0.811 mM-1 s-1 for Fluor de Lys-succinyl (pH 7.4, 37°C, mutant enzyme N141V); 4.09 mM-1 s-1 for Fluor de Lys-succinyl (pH 7.4, 37°C, mutant enzyme Q140L); 7.66 mM-1 s-1 for NAD+ (pH 7.4, 37°C, wild-type enzyme); 208 mM-1 s-1 for Fluor de Lys-succinyl (pH 7.4, 37°C, wild-type enzyme)
Variants: H158M (catalytic efficiency (kcat/Km) of the mutant decreases to 0.0021 times that of the wild-type SIRT5); N141V (catalytic efficiency (kcat/Km) of the mutant decreases to 0.0038 times that of the wild-type SIRT5); Q140L (catalytic efficiency (kcat/Km) of the mutant decreases to 0.02 times that of the wild-type SIRT5)
Crystal structure: hanging-drop vapor-diffusion method at 20°C
Cloning: expression as an N-terminal His-tagged protein in the Escherichia coli BL21(DE3)
Names used: SIRT5

Fiorentino, F.; Castiello, C.; Mai, A.; Rotili, D. Therapeutic potential and activity modulation of the protein lysine deacylase sirtuin 5 (2022), J. Med. Chem., 65, 9580-9606.
Organisms: Homo sapiens, Mus musculus
Protein: SIRT5 (Q9NXA8) [Homo sapiens]; Sirt5 (Q8K2C6) [Mus musculus]
Natural substrates and products: [p53]-N6-succinyl-L-lysine + NAD+ + H2O -> [p53]-L-lysine + 2''-O-succinyl-ADP-D-ribose + nicotinamide (p53 desuccinylation results in its inhibition and the consequent suppression of both the expression of p53 target genes and p53-induced apoptosis) [Homo sapiens, Mus musculus]; [serine hydroxymethyltransferase 2]-N6-succinyl-L-lysine + NAD+ + H2O -> [serine hydroxymethyltransferase 2]-L-lysine + 2''-O-succinyl-ADP-D-ribose + nicotinamide (desuccinylation at Lys280 activates the catabolizing enzyme serine hydroxymethyltransferase 2 (SHMT2), which in turn promotes tumor progression in osteosarcoma U2OS and colorectal carcinoma (CRC) HCT116 cells) [Homo sapiens, Mus musculus]; [succinate dehydrogenase complex subunit A]-N6-succinyl-L-lysine + NAD+ + H2O -> [succinate dehydrogenase complex subunit A]-L-lysine + 2''-O-succinyl-ADP-D-ribose + nicotinamide (desuccinylation of succinate dehydrogenase complex subunit A and the inhibition of its enzymatic activity lead to higher levels of succinate, which determines TrxR2 activation. Through this mechanism, SIRT5 protects tumor cells from oxidative damage and promotes their proliferation) [Homo sapiens, Mus musculus]; [superoxide dismutase 1]-N6-acetyl-L-lysine + NAD+ + H2O -> [superoxide dismutase 1]-L-lysine + 2''-O-acetyl-ADP-D-ribose + nicotinamide (SIRT5 desuccinylates and activates SOD1, thereby exerting a key function in ROS detoxification) [Mus musculus]; [superoxide dismutase 1]-N6-succinal-L-lysine + NAD+ + H2O -> [superoxide dismutase 1]-L-lysine + 2''-O-succinyl-ADP-D-ribose + nicotinamide (SIRT5 desuccinylates and activates SOD1, thereby exerting a key function in ROS detoxification) [Homo sapiens]
Substrates and products: SIRT5 has the highest catalytic efficiency for deglutarylation, followed by desuccinylation and demalonylation and low deacetylation activity [Homo sapiens, Mus musculus]; [mitochondrial glutaminase]-N6-succinyl-L-lysine + NAD+ + H2O -> [mitochondrial glutaminase]-L-lysine + 2''-O-succinyl-ADP-D-ribose + nicotinamide [Homo sapiens, Mus musculus]; [p53]-N6-succinyl-L-lysine + NAD+ + H2O -> [p53]-L-lysine + 2''-O-succinyl-ADP-D-ribose + nicotinamide [Homo sapiens, Mus musculus]; [PKM2]-N6-succinyl-L-lysine + NAD+ + H2O -> [PKM2]-L-lysine + 2''-O-succinyl-ADP-D-ribose + nicotinamide (desuccinylation of PKM2 at Lys311) [Homo sapiens, Mus musculus]; [serine hydroxymethyltransferase 2]-N6-succinyl-L-lysine + NAD+ + H2O -> [serine hydroxymethyltransferase 2]-L-lysine + 2''-O-succinyl-ADP-D-ribose + nicotinamide (desuccinylation at Lys280) [Homo sapiens, Mus musculus]; [succinate dehydrogenase complex subunit A]-N6-succinyl-L-lysine + NAD+ + H2O -> [succinate dehydrogenase complex subunit A]-L-lysine + 2''-O-succinyl-ADP-D-ribose + nicotinamide [Homo sapiens, Mus musculus]; [superoxide dismutase 1]-N6-succinyl-L-lysine + NAD+ + H2O -> [superoxide dismutase 1]-L-lysine + 2''-O-succinyl-ADP-D-ribose + nicotinamide [Homo sapiens, Mus musculus]
Inhibitors (-): (5E)-5-[[4-(benzyloxy)phenyl]methylidene]-1-(prop-2-en-1-yl)-2-sulfanylidene-1,3-diazinane-4,6-dione [Homo sapiens, Mus musculus]; (5E)-5-[[4-(benzyloxy)phenyl]methylidene]-1-ethyl-2-sulfanylidene-1,3-diazinane-4,6-dione [Homo sapiens, Mus musculus]; (5E)-5-[[4-(benzyloxy)phenyl]methylidene]-1-methyl-2-sulfanylidene-1,3-diazinane-4,6-dione [Homo sapiens, Mus musculus]; (5E)-5-[[5-(2,3-dichlorophenyl)furan-2-yl]methylidene]-1-(prop-2-en-1-yl)-2-sulfanylidene-1,3-diazinane-4,6-dione [Homo sapiens, Mus musculus]; 3-[5-[(1E)-2-cyano-3-(3,4-dimethylanilino)-3-oxoprop-1-en-1-yl]furan-2-yl]benzoic acid [Homo sapiens, Mus musculus]; 4-(5-[(1E)-2-cyano-3-[3-(methylcarbamoyl)anilino]-3-oxoprop-1-en-1-yl]furan-2-yl)benzoic acid [Homo sapiens, Mus musculus]; 4-(5-[(1E)-2-cyano-3-[4-cyano-3-(trifluoromethyl)anilino]-3-oxoprop-1-en-1-yl]furan-2-yl)benzoic acid [Homo sapiens, Mus musculus]; 4-(5-[(1E)-3-[4-chloro-3-(trifluoromethyl)anilino]-2-cyano-3-oxoprop-1-en-1-yl]furan-2-yl)benzoic acid [Homo sapiens, Mus musculus]; 4-(5-[(Z)-[1-(3-chloro-4-methylphenyl)-3-methyl-5-oxo-1,5-dihydro-4H-pyrazol-4-ylidene]methyl]furan-2-yl)benzoic acid [Homo sapiens, Mus musculus]; 4-[(3-[[(2-carboxyethyl)carbamothioyl]amino]propyl)amino]-2-[[2-(1H-indol-3-yl)ethyl]amino]pyrimidine-5-carboxylic acid [Homo sapiens, Mus musculus]; 4-[5-[(1E)-2-cyano-3-(3,4-dimethylanilino)-3-oxoprop-1-en-1-yl]furan-2-yl]-3-methylbenzoic acid [Homo sapiens, Mus musculus]; 4-[5-[(1E)-2-cyano-3-(3,4-dimethylanilino)-3-oxoprop-1-en-1-yl]furan-2-yl]benzoic acid [Homo sapiens, Mus musculus]; 4-[5-[(1E)-2-cyano-3-(3,5-dimethylanilino)-3-oxoprop-1-en-1-yl]furan-2-yl]benzoic acid [Homo sapiens, Mus musculus]; 4-[5-[(1E)-2-cyano-3-(4-cyano-3-fluoroanilino)-3-oxoprop-1-en-1-yl]furan-2-yl]benzoic acid [Homo sapiens, Mus musculus]; 4-[5-[(1E)-3-(4-chloro-3-nitroanilino)-2-cyano-3-oxoprop-1-en-1-yl]furan-2-yl]benzoic acid [Homo sapiens, Mus musculus]; 5-([4-[(2-chlorophenyl)methoxy]-3-methoxyphenyl]methylidene)-2-sulfanylidene-1,3-diazinane-4,6-dione [Homo sapiens, Mus musculus]; 5-([4-[(4-bromophenyl)methoxy]phenyl]methylidene)-2-sulfanylidene-1,3-diazinane-4,6-dione [Homo sapiens, Mus musculus]; 5-[[4-(benzyloxy)phenyl]methylidene]-2-sulfanylidene-1,3-diazinane-4,6-dione [Homo sapiens, Mus musculus]; 5-[[5-(2,3-dichlorophenyl)furan-2-yl]methylidene]-2-sulfanylidene-1,3-diazinane-4,6-dione [Homo sapiens, Mus musculus]; 6-[(3-[[(2-carboxyethyl)carbamothioyl]amino]propyl)amino]-2-[[2-(1H-indol-3-yl)ethyl]amino]pyrimidine-4-carboxylic acid [Homo sapiens, Mus musculus]; N-([3-[(2-[[2-(1H-indol-3-yl)ethyl]amino]-5-nitropyrimidin-4-yl)amino]propyl]carbamothioyl)-beta-alanine [Homo sapiens, Mus musculus]; N-[(3-[[2-(benzylamino)-5-(ethoxycarbonyl)pyrimidin-4-yl]amino]propyl)carbamothioyl]-beta-alanine [Homo sapiens, Mus musculus]; N-[(3-[[2-(benzylamino)-5-fluoropyrimidin-4-yl]amino]propyl)carbamothioyl]-beta-alanine [Homo sapiens, Mus musculus]; N-[(3-[[2-(benzylamino)-5-nitropyridin-4-yl]amino]propyl)carbamothioyl]-beta-alanine [Homo sapiens, Mus musculus]; N-[(3-[[2-(benzylamino)-5-nitropyrimidin-4-yl]amino]propyl)carbamothioyl]-beta-alanine [Homo sapiens, Mus musculus]; N-[(3-[[2-(benzylamino)pyrimidin-4-yl]amino]propyl)carbamothioyl]-beta-alanine [Homo sapiens, Mus musculus]; N-[(3-[[5-(ethoxycarbonyl)-2-[[2-(1H-indol-3-yl)ethyl]amino]pyrimidin-4-yl]amino]propyl)carbamothioyl]-beta-alanine [Homo sapiens, Mus musculus]; N-[(3-[[6-(benzylamino)-3-nitropyridin-2-yl]amino]propyl)carbamothioyl]-beta-alanine [Homo sapiens, Mus musculus]; N-[[3-([5-nitro-2-[(2-phenylethyl)amino]pyrimidin-4-yl]amino)propyl]carbamothioyl]-beta-alanine [Homo sapiens, Mus musculus]
Function: drug target (SIRT5 is a promising target in the design of activators or inhibitors that might act as therapeutics in many pathologies, including cancer, cardiovascular disorders, and neurodegeneration. Activating SIRT5 could be a promising strategy to target pancreatic ductal adenocarcinoma) [Homo sapiens]; malfunction (SIRT5 knockout mice displayed decreased glycolytic flux) [Mus musculus]; physiological function (SIRT5 is involved in different processes, including the maintenance of genomic stability, metabolism, and tumor microenvironment regulation. SIRT5 plays a dichotomous role, since it either suppresses or promotes cancer initiation or progression depending on various factors such as tissue or cell type and transformation stage. This is a consequence, at least in part, of the SIRT5-mediated regulation of ATP production and oxidative stress. ROS detoxification may be beneficial in healthy cells to avoid DNA damage and prevent tumorigenesis. On the other hand, the same mechanism protects tumor cells from apoptosis, supports cell proliferation, and may reduce the susceptibility to genotoxic chemotherapeutics) [Homo sapiens]; physiological function (SIRT5 regulates glucose metabolism. SIRT5 is involved in insulin sensitivity) [Mus musculus]